Pathway: UDP-N-acetyl-alpha-D-glucosamine biosynthesis
Organism: Oryza sativa subsp. japonica (Rice)

Class: Nucleotide-sugar biosynthesis

Sub-pathway: N-acetyl-alpha-D-glucosamine 1-phosphate from alpha-D-glucosamine 6-phosphate (route I)
Step 1 of 2: Glucosamine 6-phosphate N-acetyltransferase 1, gene GNA1 (Os09g0488000), UniProt Q5U9F2, EC 2.3.1.4
  D-glucosamine 6-phosphate + acetyl-CoA = N-acetyl-D-glucosamine 6-phosphate + CoA + H(+) [RHEA:10292] PMID:15849305
  Location: Endoplasmic reticulum membrane; Peripheral membrane protein
Step 1 of 2: Probable glucosamine 6-phosphate N-acetyltransferase 2, gene Os02g0717700, UniProt C7IZ16, EC 2.3.1.4
  D-glucosamine 6-phosphate + acetyl-CoA = N-acetyl-D-glucosamine 6-phosphate + CoA + H(+) [RHEA:10292]
  Location: Endoplasmic reticulum membrane; Peripheral membrane protein
  Function: Acetyltransferase involved in UDP-N-acetylglucosamine (UDP-GlcNAc) biosynthesis. UDP-GlcNAc is an essential metabolite that serves as an initial sugar donor of N-glycan synthesis and thus plays an important role in protein and lipid glycosylation (By similarity).
Step 2 of 2: Phosphoacetylglucosamine mutase, gene Os07g0195400, UniProt Q6ZDQ1, EC 5.4.2.3
  N-acetyl-alpha-D-glucosamine 1-phosphate = N-acetyl-D-glucosamine 6-phosphate [RHEA:23804]
  Cofactors: Mg(2+)
  Function: Interconverts GlcNAc-6-P and GlcNAc-1-P.
